Programming of sugar metabolism during macrophage polarization
Ferroptosis-driven metabolic reprogramming in macrophages: Reshaping glucose utilization landscapes. Yasheng Deng, et al. Chin Med J (Engl). 2026 Mar 17;139(9). PMC13120629, F2

Programming of sugar metabolism during macrophage polarization. Upon activation, macrophages undergo metabolic reprogramming aligned with their functional phenotype. Proinflammatory M1 macrophages shift to aerobic glycolysis (the Warburg effect), characterized by high glucose uptake, lactate production, and breaks in the TCA cycle at IDH and SDH, leading to citrate/succinate accumulation. In contrast, anti-inflammatory M2 macrophages primarily rely on OXPHOS, supported by an intact TCA cycle and FAO. α-KG: α-Ketoglutarate; Acetyl-CoA: Acetyl-coenzyme A; CPT1: Carnitine palmitoyltransferase 1; F6P: Fructose 6-phosphate; FAO: Fatty acid oxidation; GLS: Glutaminase; G-6-P: Glucose 6-phosphate; HIF-1α: Hypoxia inducible factor-1α; IDH: Isocitrate dehydrogenase; NADPH: Nicotinamide adenine dinucleotide phosphate; OXPHOS: Oxidative phosphorylation; PDH: Pyruvate dehydrogenase; PKM2: Pyruvate kinase M2; PPP: Pentose phosphate pathway; SDH: Succinate dehydrogenase; TCA: Tricarboxylic acid. Drawn by Figdraw
